Equation: phosphoenolpyruvate + GTP + H(+) = enolpyruvoyl-2-diphospho-5'-guanosine + diphosphate
Left side:
- phosphoenolpyruvate [phosphonatoenolpyruvate]: CHEBI:58702; formula C3H2O6P, charge -3; SMILES C=C(OP(=O)([O-])[O-])C(=O)[O-]
- GTP [GTP(4−)]: CHEBI:37565; formula C10H12N5O14P3, charge -4; SMILES Nc1nc2c(ncn2[C@@H]2O[C@H](COP(=O)([O-])OP(=O)([O-])OP(=O)([O-])[O-])[C@@H](O)[C@H]2O)c(=O)[nH]1
- H(+) [hydron]: CHEBI:15378; formula H, charge 1; SMILES [H+]
Right side:
- enolpyruvoyl-2-diphospho-5'-guanosine [enolpyruvoyl-2-diphospho-5'-guanosine(3−)]: CHEBI:143701; formula C13H14N5O13P2, charge -3; SMILES C=C(OP(=O)([O-])OP(=O)([O-])OC[C@H]1O[C@@H](n2cnc3c(=O)[nH]c(N)nc32)[C@H](O)[C@@H]1O)C(=O)[O-]
- diphosphate [diphosphate(3−)]: CHEBI:33019; formula HO7P2, charge -3; SMILES O=P([O-])([O-])OP(=O)([O-])O
Reaction SMILES (left to right): C=C(OP(=O)([O-])[O-])C(=O)[O-].NC1=NC2=C(N=CN2[C@@H]2O[C@H](COP(=O)([O-])OP(=O)([O-])OP(=O)([O-])[O-])[C@@H](O)[C@H]2O)C(=O)N1.[H+]>>C=C(OP(=O)([O-])OP(=O)([O-])OC[C@H]1O[C@@H](N2C=NC3=C2N=C(N)NC3=O)[C@H](O)[C@@H]1O)C(=O)[O-].O=P([O-])([O-])OP(=O)([O-])O
Status: approved, chemically balanced.

Enzymes curated in Swiss-Prot (44 proteins, 43 organisms):
- Mycobacterium tuberculosis (strain ATCC 25618 / H37Rv): fbiD (P9WP83; experimental; PMID:30952857)
- Chloroflexus aggregans (strain MD-66 / DSM 9485): fbiD (B8G4W8; by sequence model)
- Chloroflexus aurantiacus (strain ATCC 29364 / DSM 637 / Y-400-fl): fbiD (B9LHE7; by sequence model)
- Chloroflexus aurantiacus (strain ATCC 29366 / DSM 635 / J-10-fl): fbiD (A9WC63; by sequence model)
- Conexibacter woesei (strain DSM 14684 / CCUG 47730 / CIP 108061 / JCM 11494 / NBRC 100937 / ID131577): fbiD (D3F5L6; by sequence model)
- Frankia casuarinae (strain DSM 45818 / CECT 9043 / HFP020203 / CcI3): fbiD (Q2J6X4; by sequence model)
- Geodermatophilus obscurus (strain ATCC 25078 / DSM 43160 / JCM 3152 / CCUG 61914 / KCC A-0152 / KCTC 9177 / NBRC 13315 / NRRL B-3577 / G-20): fbiD (D2SEH8; by sequence model)
- Mycobacterium bovis (strain ATCC BAA-935 / AF2122/97): fbiD (Q7TXH8; by sequence model)
- Mycobacterium bovis (strain BCG / Pasteur 1173P2): fbiD (A1KMX7; by sequence model)
- Mycobacterium bovis (strain BCG / Tokyo 172 / ATCC 35737 / TMC 1019): fbiD (C1AG98; by sequence model)
- Mycobacterium leprae (strain Br4923): fbiD (B8ZS07; by sequence model)
- Mycobacterium leprae (strain TN): fbiD (O33128; by sequence model)
- Mycobacterium marinum (strain ATCC BAA-535 / M): fbiD (B2HII6; by sequence model)
- Mycobacterium sp. (strain JLS): fbiD (A3PXR7; by sequence model)
- Mycobacterium sp. (strain KMS): fbiD (A1UEB3; by sequence model)
- Mycobacterium sp. (strain MCS): fbiD (Q1BAP9; by sequence model)
- Mycobacterium tuberculosis (strain ATCC 25177 / H37Ra): fbiD (A5U6Z4; by sequence model)
- Mycobacterium tuberculosis (strain CDC 1551 / Oshkosh): fbiD (P9WP82; by sequence model)
- Mycobacterium tuberculosis (strain F11): fbiD (A5WRN6; by sequence model)
- Mycobacterium tuberculosis (strain KZN 1435 / MDR): fbiD (C6DW66; by sequence model)
- Mycobacterium ulcerans (strain Agy99): fbiD (A0PQ01; by sequence model)
- Mycobacteroides abscessus (strain ATCC 19977 / DSM 44196 / CCUG 20993 / CIP 104536 / JCM 13569 / NCTC 13031 / TMC 1543 / L948) (Mycobacterium abscessus): fbiD (B1MDP6; by sequence model)
- Mycolicibacterium gilvum (strain PYR-GCK) (Mycobacterium gilvum (strain PYR-GCK)): fbiD (A4TE28; by sequence model)
- Mycolicibacterium paratuberculosis (strain ATCC BAA-968 / K-10) (Mycobacterium paratuberculosis): fbiD (Q73VJ2; by sequence model)
- Mycolicibacterium smegmatis (strain ATCC 700084 / mc(2)155) (Mycobacterium smegmatis): fbiD (A0QUZ4; by sequence model)
- Mycolicibacterium vanbaalenii (strain DSM 7251 / JCM 13017 / BCRC 16820 / KCTC 9966 / NRRL B-24157 / PYR-1) (Mycobacterium vanbaalenii): fbiD (A1T705; by sequence model)
- Nocardia farcinica (strain IFM 10152): fbiD (Q5YRY5; by sequence model)
- Rhodococcus erythropolis (strain PR4 / NBRC 100887): fbiD (C0ZXN6; by sequence model)
- Rhodococcus jostii (strain RHA1): fbiD (Q0RVJ9; by sequence model); fbiD (Q0S2F9; by sequence model)
- Rhodococcus opacus (strain B4): fbiD (C1B2N5; by sequence model)
- Roseiflexus castenholzii (strain DSM 13941 / HLO8): fbiD (A7NR17; by sequence model)
- Roseiflexus sp. (strain RS-1): fbiD (A5USE3; by sequence model)
- Rubrobacter xylanophilus (strain DSM 9941 / JCM 11954 / NBRC 16129 / PRD-1): fbiD (Q1AXF2; by sequence model)
- Salinispora arenicola (strain CNS-205): fbiD (A8M5I9; by sequence model)
- Sanguibacter keddieii (strain ATCC 51767 / DSM 10542 / NCFB 3025 / ST-74): fbiD (D1BJD0; by sequence model)
- Sphaerobacter thermophilus (strain ATCC 49802 / DSM 20745 / KCCM 41009 / NCIMB 13125 / S 6022): fbiD (D1C883; by sequence model)
- Streptomyces avermitilis (strain ATCC 31267 / DSM 46492 / JCM 5070 / NBRC 14893 / NCIMB 12804 / NRRL 8165 / MA-4680): fbiD (Q82JS2; by sequence model)
- Streptomyces coelicolor (strain ATCC BAA-471 / A3(2) / M145): fbiD (Q9ZBS2; by sequence model)
- Streptomyces scabiei (strain 87.22): fbiD (C9Z3U4; by sequence model)
- Streptosporangium roseum (strain ATCC 12428 / DSM 43021 / JCM 3005 / KCTC 9067 / NCIMB 10171 / NRRL 2505 / NI 9100): fbiD (D2AVM1; by sequence model)
- Thermobaculum terrenum (strain ATCC BAA-798 / CCMEE 7001 / YNP1): fbiD (D1CDA4; by sequence model)
- Thermomicrobium roseum (strain ATCC 27502 / DSM 5159 / P-2): fbiD (B9L4T8; by sequence model)
- Thermomonospora curvata (strain ATCC 19995 / DSM 43183 / JCM 3096 / KCTC 9072 / NBRC 15933 / NCIMB 10081 / Henssen B9): fbiD (D1AB53; by sequence model)

Literature: PMID:31469543, PMID:30952857

Enzyme classification: EC 2.7.7.105, phosphoenolpyruvate guanylyltransferase
Cross-references: MetaCyc RXN-8077; KEGG R09397
Rhea entry RHEA:30519.
